a 1-O-(1Z-alkenyl)-sn-glycero-3-phosphoethanolamine + 1-hexadecanoyl-sn-glycero-3-phosphocholine = 1-O-(1Z)-alkenyl-2-hexadecanoyl-sn-glycero-3-phosphoethanolamine + sn-glycerol 3-phosphocholine
Rhea reaction RHEA:63772

Left side:
- a 1-O-(1Z-alkenyl)-sn-glycero-3-phosphoethanolamine [1-(Z)-alk-1-enyl-sn-glycero-3-phosphoethanolamine zwitterion]: CHEBI:77288; formula C7H15NO6PR, charge 0; SMILES */C=C\OC[C@@H](O)COP(=O)([O-])OCC[NH3+]
- 1-hexadecanoyl-sn-glycero-3-phosphocholine: CHEBI:72998; formula C24H50NO7P, charge 0; SMILES CCCCCCCCCCCCCCCC(=O)OC[C@@H](O)COP(=O)([O-])OCC[N+](C)(C)C
Right side:
- 1-O-(1Z)-alkenyl-2-hexadecanoyl-sn-glycero-3-phosphoethanolamine [1-(Z)-alk-1-enyl-2-palmitoyl-sn-glycero-3-phosphoethanolamine zwitterion]: CHEBI:77303; formula C23H45NO7PR, charge 0; SMILES */C=C\OC[C@H](COP(=O)([O-])OCC[NH3+])OC(=O)CCCCCCCCCCCCCCC
- sn-glycerol 3-phosphocholine [choline alfoscerate]: CHEBI:16870; formula C8H20NO6P, charge 0; SMILES C[N+](C)(C)CCOP(=O)([O-])OC[C@H](O)CO
Reaction SMILES (left to right): */C=C\OC[C@@H](O)COP(=O)([O-])OCC[NH3+].CCCCCCCCCCCCCCCC(=O)OC[C@@H](O)COP(=O)([O-])OCC[N+](C)(C)C>>*/C=C\OC[C@H](COP(=O)([O-])OCC[NH3+])OC(=O)CCCCCCCCCCCCCCC.C[N+](C)(C)CCOP(=O)([O-])OC[C@H](O)CO
Status: approved, chemically balanced.

Enzymes curated in Swiss-Prot (2 proteins, 2 organisms):
- Homo sapiens (Human): PLA2G4C, Cytosolic phospholipase A2 gamma (Q9UP65; physiological direction left-to-right; experimental; PMID:19501189)
- Mus musculus (Mouse): Pla2g4c, Cytosolic phospholipase A2 gamma (Q64GA5; physiological direction left-to-right; by similarity)

Literature: PMID:19501189
